CHS1 (Saccharomyces cerevisiae): relations recorded in KEGG
The pairs below are inferred automatically from reactions and complexes. Any citations are for those, not for the pair itself.

CHS1 catalyses a step that follows the step catalysed by ALG13; ALG14.
CHS1 catalyses a step that precedes the step catalysed by ALG13; ALG14; ALG5; RNR3.
CHS1 controls consumption of UDP-N-acetyl-alpha-D-glucosamine.
CHS1 controls production of UDP.